IL15
Organism: Homo sapiens
Identifier: P40933
Protein name: Interleukin-15

Regulation collected from pathway and interaction resources:
- Signalling regulators without a cited paper, each activates IL15: CD40, CXCL16, FLT3LG, IL21, MYC [Wang]
- Signalling regulators without a cited paper, each inhibits IL15: IFNG [Wang]
- NFKB1 complex induces transcription of IL15 [CytReg, ExTRI; PMID 10741862, 10906187, 12023365, 12136890, 17158609, 21343618, 9601937]
- NFKB1+NFKB2 complex induces transcription of IL15 [CytReg, ExTRI; PMID 10741862, 10906187, 12023365, 12136890, 17158609, 21343618, 9601937]
- NFKB1+REL complex induces transcription of IL15 [CytReg, ExTRI; PMID 10741862, 10906187, 12023365, 12136890, 17158609, 21343618, 9601937]
- NFKB1+RELA complex induces transcription of IL15 [CytReg, ExTRI; PMID 10741862, 10906187, 12023365, 12136890, 17158609, 21343618, 9601937]
- NFKB1+RELB complex induces transcription of IL15 [CytReg, ExTRI; PMID 10741862, 10906187, 12023365, 12136890, 17158609, 21343618, 9601937]
- NFKB2 complex induces transcription of IL15 [CytReg, ExTRI; PMID 10741862, 10906187, 12023365, 12136890, 17158609, 21343618, 9601937]
- NFKB2+REL complex induces transcription of IL15 [CytReg, ExTRI; PMID 10741862, 10906187, 12023365, 12136890, 17158609, 21343618, 9601937]
- NFKB2+RELA complex induces transcription of IL15 [CytReg, ExTRI; PMID 10741862, 10906187, 12023365, 12136890, 17158609, 21343618, 9601937]
- NFKB2+RELB complex induces transcription of IL15 [CytReg, ExTRI; PMID 10741862, 10906187, 12023365, 12136890, 17158609, 21343618, 9601937]
- REL complex induces transcription of IL15 [CytReg, ExTRI; PMID 10741862, 10906187, 12023365, 12136890, 17158609, 21343618, 9601937]
- RELA complex induces transcription of IL15 [CytReg, ExTRI; PMID 10741862, 10906187, 12023365, 12136890, 17158609, 21343618, 9601937]
- RELA+RELB complex induces transcription of IL15 [CytReg, ExTRI; PMID 10741862, 10906187, 12023365, 12136890, 17158609, 21343618, 9601937]
- RELB complex induces transcription of IL15 [CytReg, ExTRI; PMID 10741862, 10906187, 12023365, 12136890, 17158609, 21343618, 9601937]
- REL+RELA complex induces transcription of IL15 [CytReg, ExTRI; PMID 10741862, 10906187, 12023365, 12136890, 17158609, 21343618, 9601937]
- REL+RELB complex induces transcription of IL15 [CytReg, ExTRI; PMID 10741862, 10906187, 12023365, 12136890, 17158609, 21343618, 9601937]
- IRF3 (Interferon regulatory factor 3) induces transcription of IL15 [CytReg, ExTRI; PMID 10906187, 12821121, 15345588]
- AR (Androgen receptor) induces transcription of IL15 [ExTRI, HTRIdb; PMID 22653339, 20610535]
- IRF1 (Interferon regulatory factor 1) induces transcription of IL15 [ARACNe-GTEx, CytReg, ExTRI, HOCOMOCO, JASPAR, ReMap, TFe, DoRothEA confidence A; PMID 10906187, 9490414]
- NFKB1 (Nuclear factor NF-kappa-B p105 subunit) induces transcription of IL15 [CytReg; PMID 10906187, 21343618]
- E2F4 (Transcription factor E2F4) regulates transcription of IL15 [HTRIdb; PMID 17531812]
- EGR1 (Early growth response protein 1) induces transcription of IL15 [CytReg, PAZAR, DoRothEA confidence D; PMID 19032775]
- FOXP3 (Forkhead box protein P3) regulates transcription of IL15 [HTRIdb; PMID 20554955]
- HOXA10 (Homeobox protein Hox-A10) induces transcription of IL15 [GEREDB, TRRUST, DoRothEA confidence D; PMID 20478621]
- MYB (Transcriptional activator Myb) induces transcription of IL15 [TRRUST, DoRothEA confidence D; PMID 11675351]
- RELA (Transcription factor p65) induces transcription of IL15 [CytReg; PMID 10906187]
- TOX2 (TOX high mobility group box family member 2) induces transcription of IL15 [GOA; PMID 25352127]
- Transcription factors without a cited paper, each regulates transcription of IL15: RELB [JASPAR, KEGG, ReMap, DoRothEA confidence B]
- hsa-miR-148a targets the mRNA of IL15 [miRTarBase; PMID 33066457]
- Small molecules without a cited paper, each acts on IL15: 5284616 [CancerDrugsDB]
- Binding partners, no direction known: IL15 [HINT, NetPath; PMID 17643103, 8026467]

Intercellular roles and location: extracellular, intracellular, ligand, secreted
NetPath pathways: Interleukin-2 (IL-2)
SignaLink pathways: JAK/STAT